LINC01968 (Homo sapiens): relations recorded in Comparative Toxicogenomics Database

LINC01968 is affected by Aflatoxin B2 alpha [PMID 30157460].